Lodenosine (USAN)
KEGG drug D04759

Properties:
Formula: C10H12FN5O2
Exact mass: 253.0975
Mol weight: 253.233

Efficacy:
Antiviral, Reverse transcriptase inhibitor

Targets:
HIV-1 reverse transcriptase

Class:
Antiviral
DG01890  Nucleoside reverse transcriptase inhibitor (NRTI)

Classification:
Antimicrobials > Antivirals > Genome replication inhibitor > HIV reverse transcriptase inhibitor

Cross-references:
CAS: 110143-10-7
PubChem: 47206575
ChEMBL: CHEMBL501916
LigandBox: D04759
NIKKAJI: J274.986F
